L-lysine biosynthesis via DAP pathway in Brucella melitensis biotype 2 (strain ATCC 23457)

Class: Amino-acid biosynthesis

Sub-pathway: LL-2,6-diaminopimelate from (S)-tetrahydrodipicolinate (succinylase route)
Step 1 of 3: 2,3,4,5-tetrahydropyridine-2,6-dicarboxylate N-succinyltransferase, gene dapD (BMEA_B1014), UniProt C0RMG8, EC 2.3.1.117
  (S)-2,3,4,5-tetrahydrodipicolinate + succinyl-CoA + H2O = (S)-2-succinylamino-6-oxoheptanedioate + CoA [RHEA:17325]
  Location: Cytoplasm
  Evidence for the pathway: by sequence model
Step 3 of 3: Succinyl-diaminopimelate desuccinylase, gene dapE (BMEA_B1016), UniProt C0RMH0, EC 3.5.1.18
  N-succinyl-(2S,6S)-2,6-diaminopimelate + H2O = (2S,6S)-2,6-diaminopimelate + succinate [RHEA:22608]
  Cofactors: Zn(2+), Co(2+)
  Function: Catalyzes the hydrolysis of N-succinyl-L,L-diaminopimelic acid (SDAP), forming succinate and LL-2,6-diaminopimelate (DAP), an intermediate involved in the bacterial biosynthesis of lysine and meso-diaminopimelic acid, an essential component of bacterial cell walls.
  Evidence for the pathway: by sequence model

Sub-pathway: DL-2,6-diaminopimelate from LL-2,6-diaminopimelate
Step 1 of 1: Diaminopimelate epimerase, gene dapF (BMEA_A1989), UniProt C0RFH7, EC 5.1.1.7
  (2S,6S)-2,6-diaminopimelate = meso-2,6-diaminopimelate [RHEA:15393]
  Location: Cytoplasm
  Evidence for the pathway: by sequence model
